Terminal Schwann Cell Aging: Implications for Age-Associated Neuromuscular Dysfunction
Terminal Schwann Cell Aging: Implications for Age-Associated Neuromuscular Dysfunction. Sandra Fuertes-Alvarez, et al. Aging Dis. 2021 Apr;12(2):494-514. PMC7990373, F2

Age-associated disruption of signaling pathways at the NMJs. Normal adult (upper panel) and aged (lower panel) neuromuscular junctions are depicted showing major dysregulated pathways. NRG-ErbB -mediated signaling, implicated in NMJ stability and sprouting of tSCs, could also be involved in the migration of tSCs during aging that results in partial coverage of the NMJ. The cell surface glycoprotein CD44 seems to increase tSC plasticity, at least in ALS and aging mouse models. Agrin-MuSK pathway is essential for NMJ maintenance. The dysregulation of agrin levels in tSCs could induce NMJ destabilization during sarcopenia. Intracellular S100 proteins present altered expression in aged tSCs, which in turn affects Ca2+-mediated signaling.
